Organism: Pseudomonas aeruginosa PAO1
Location: Cytoplasmic
General function: response to stress

Protein: conserved hypothetical protein (PA2833)